Organism: Homo sapiens
Modification: ubiquitination

Substrates and sites (the sources may list a subunit or partner of the modifying enzyme):
1. UCK1: Lys81 [SIGNOR; PMID 31938050]

Enzyme: KLHL2
Protein name: Kelch-like protein 2